STAG3L5P-PVRIG2P-PILRB (Homo sapiens): relations recorded in Comparative Toxicogenomics Database

STAG3L5P-PVRIG2P-PILRB is affected by acrylamide [PMID 32763439]; bisphenol A [PMID 31715268].